Candidate Homo sapiens genes, from OCR of the figure and alias matching: SLC7A11, SEPHS2

Caption: Red dots and arrows represent metabolites and enzymatic reactions, respectively. Faucet and drain of kitchen sink are analogies of enzymatic reactions of upstream and downstream metabolic enzymes, respectively; the basin represents the accumulation level of the toxic metabolite. a The level of toxic metabolite candidate is constantly maintained at a nontoxic level as both faucet and drain are opened (active), balancing metabolite production and removal. b Example of toxic metabolite accumulation by targeting the downstream detoxification enzyme. SLC7A11 and SEPHS2 are the faucet and drain for toxic hydrogen selenide in the selenocysteine biosynthesis pathway. Many cancer cells have elevated SLC7A11 expression relative to normal cells and are able to import selenium and produce selenide at an elevated rate. Thus, their faucet is wide open, and disrupting SEPHS2 is akin to blocking the drain, resulting in toxic overflow. c However, in normal cells, disrupting SEPHS2/blocking the drain is not a problem as the faucet is relatively “closed”. In both b and c, building block metabolite cannot be produced, yet only b is toxic, indicating that the toxicity must have come from toxic metabolite accumulation rather than consequences of downstream building block production. d Similarly, in a cancer cell such as in scenario b, the preemptive KO of the upstream transporter SLC7A11 rescues the cells against the toxic effects of SEPHS2 KO, further demonstrating that toxicity in b was due to toxic metabolite accumulation. All diagrams were created with BioRender.com.
Paper: Endogenous toxic metabolites and implications in cancer therapy. Namgyu Lee, et al. Oncogene. 2020;39(35):5709-5720. PMC7452860, Fig. 3
Pathway figure: Endogenous toxic metabolites and implications in cancer therapy
